# Almotriptan
KEGG drug group DG00839

[Class]
  Analgesic
  DG01484  5-HT1B-receptor agonist
  DG01485  5-HT1D-receptor agonist
  DG01518  5-HT1B/1D-receptor agonist
  DG01943  Triptan
  Metabolizing enzyme substrate
  DG01644  CYP2D6 substrate
  DG01633  CYP3A/CYP3A4 substrate
  DG02913  CYP3A4 substrate
  DG03306  FMO substrate
  DG02950  FMO3 substrate
  DG02917  MAO substrate
  DG03178  MAOA substrate

[Members]
  D02824  Almotriptan (USAN)
  D02825  Almotriptan malate (USP)  <US>

[Comment]
  ATC code: N02CC05
